MNXR97133: Diacylglycerol ER export

Reaction: Diacylglycerol (homo sapiens) [side 1] = Diacylglycerol (homo sapiens) [side 2]
Mass and charge balanced. Transport between compartments.
Compounds:
- Diacylglycerol (homo sapiens) (MNXM738565; biggM:dag_hs), C47H68O5, charge 0, SMILES CCC=CC/C=C\C/C=C\C/C=C\C/C=C\CC=CCCC(=O)OC[C@H](CO)OC(=O)CC/C=C\C/C=C\C/C=C\C/C=C\C/C=C\C/C=C\CC

The same reaction in each source database:
- BiGG DAG_HSter (Diacylglycerol ER export): Diacylglycerol (homo sapiens) [cytosol] = Diacylglycerol (homo sapiens) [endoplasmic reticulum]
- BiGG DAG_HStg (Diacylglycerol Golgi Export): Diacylglycerol (homo sapiens) [cytosol] = Diacylglycerol (homo sapiens) [Golgi]
- BiGG DAGt (Diacylglycerol Transport): Diacylglycerol (homo sapiens) [cytosol] = Diacylglycerol (homo sapiens) [extracellular]
- BiGG EX_dag_hs_e (Diacylglycerol (homo sapiens) exchange): Diacylglycerol (homo sapiens) [model boundary] = Diacylglycerol (homo sapiens) [extracellular]
- BiGG HMR_9674 (HMR 9674): Diacylglycerol (homo sapiens) [cytosol] = Diacylglycerol (homo sapiens) [nucleus]
